Aminosugar metabolism in Escherichia coli C
Subsystem of iEC1344_C, a genome-scale metabolic model of Escherichia coli C. It holds 1 reaction and 1 gene.
The model file names no subsystems; reactions are grouped by the subsystem or pathway that their identifiers have in BiGG, VMH, KEGG or MetaCyc, so a group may be only a fragment of its pathway.

- UDP-N-acetyl-D-glucosamine => UDP-N-acetyl-D-galactosamine in the cytosol. UDP-N-acetylglucosamine 4-epimerase (EC 5.1.3.7, 5.1.3.2), encoded by GalE [locus_57]. KEGG R00418; MetaNetX MNXR105027.